EC 6.3.1.9: trypanothione synthase (BRENDA) (part 1 of 3)
Reaction: glutathione + spermidine + ATP = glutathionylspermidine + ADP + phosphate
Class: Ligases > Forming carbon-nitrogen bonds > Acid—ammonia (or amine) ligases (amide synthases)
Synonyms: TRS, Synthetase, trypanothione, Trypanothione synthetase, Synthetase, trypanothione (Crithidia fasciculata strain HS6 gene Cf-TS), GenBank AF006615-derived protein GI 3004644, Trypanothione synthetase (Crithidia fasciculata strain HS6 gene Cf-TS), TSH synthetase, Cf-TS, T(SH)2 synthetase, TcTryS, TryS, TSA, trypanothione synthetase-amidase, tyrS, trypanothione synthase, LiTRYS, LdTryS, TbTryS
BRENDA pathways: glutathione metabolism
KEGG pathways: Glutathione metabolism
MetaCyc pathways: glutathionylspermidine biosynthesis; trypanothione biosynthesis

Protein:
- Crithidia fasciculata, Crithidia luciliae, Entamoeba histolytica, Trypanosoma brucei, Trypanosoma cruzi, Trypanosoma brucei 449, Leishmania major, Trypanosoma cruzi DTU I [Nadeau 1995, Smith 1992, Henderson 1990, Ondarza 1999, Comini 2009, Torrie 2009, Wyllie 2009, Fitzgerald 2010, Spinks 2012, Leroux 2013, Koch 2013, Vazquez 2017]
- bifunctional enzyme with glutathionylspermidine synthase and trypanothione synthase activity; Trypanosoma brucei [Ariyanayagam 2005, Comini 2004]
- Q711P7; Leishmania major [Oza 2006, Fyfe 2008]
- Q711P7 (gene TRYS; gene TRYS); Leishmania major [Oza 2005]
- TRS (O60993); Crithidia fasciculata [Tetaud 1998]
- TRS (Q9GT49); Trypanosoma cruzi, Trypanosoma cruzi CL Brener [Oza 2002, Benitez 2016]
- TRYS (A4I2Z3); Leishmania infantum, Leishmania infantum MHOM / MA / 67 / ITMAP263, Leishmania infantum JPCM5 /MHOM / MA / 67 / ITMAP263 [Sousa 2014, Benitez 2016]
- TryS (G5D5D5); Leishmania donovani, Leishmania donovani UR6 [Saudagar 2011]
- TryS (Q5DM89) (trypanothione synthase; a dual specificity enzyme); Crithidia fasciculata [Comini 2005]
- tryS (Q8IEX1) (cell line 514-1313); Trypanosoma brucei brucei, Trypanosoma brucei brucei 427 [Benitez 2016]
- tryS (Q8IFU8); Leishmania donovani, Leishmania donovani MHOM / IN / 80 / Dd8, Leishmania donovani MHOM / IN / 83 / Ag [Equbal 2014]

Reaction and mechanism:
- glutathione + glutathionylspermidine + ATP = N1,N8-bis(glutathionyl)spermidine + ADP + phosphate (the reaction is catalyzed by trypanothione synthase, which also catalyzes the reaction of glutathionyspermidine synthase, EC 6.3.1.8, in Crithidia fasciculata, trypanothione synthase further exhibits amidase and marginal ATPase activities); Crithidia fasciculata [Comini 2005]
- glutathione + spermidine + ATP = glutathionylspermidine + ADP + phosphate (ter-reactant mechanism of TryS catalysis, modeling, overview); Trypanosoma brucei [Leroux 2013]

Natural substrates and products:
- in pathogenic trypanosomes, trypanothione synthetase catalyzes the synthesis of both glutathionylspermidine and trypanothione (bis(glutathionyl)spermidine). Trypanothione is synthesized from two molecules of GSH that are covalently bridged by a spermidine in two ATP-dependent reactions. The enzyme also shows trypanothione amidase activity catalyzed at a second distinct active site; Trypanosoma brucei, Trypanosoma brucei 449 [Leroux 2013]
- phylogenetic analysis implies that TryS will replace the glutathionylspermidine synthase/trypanothione synthase complex in Leishmia major loosing the redundant GspS pseudogene from its genome; Leishmania major [Oza 2005]
- the bifunctional trypanothione synthetase-amidase catalyzes biosynthesis and hydrolysis of the glutathione-spermidine adduct trypanothione, the principal intracellular thiolredox metabolite in parasitic trypanosomatids; Leishmania major [Fyfe 2008]
- the enzyme is important for several functions, e.g. for detoxification of H2O2 and organic hyperoxids, and ribonucleotide reduction; Trypanosoma brucei [Comini 2004]
- the trypanothione synthase also catalyzes the reaction of glutathionylspermidine synthase, EC 6.3.1.8; Crithidia fasciculata [Comini 2005]
- trypanothione synthetase synthesizes trypanothione from glutathione and spermidine; Leishmania donovani, Leishmania donovani UR6 [Saudagar 2011]
- 2 glutathione + spermidine + 2 ATP -> N1,N8-bis(glutathionyl)spermidine + 2 ADP + 2 phosphate (important reaction in defense against chemical and oxidant stress, thiol redox homeostasis, ribonucleotide metabolism, and drug resistance in parasitic kinetoplastids); Trypanosoma brucei [Ariyanayagam 2005]
- 2 glutathione + spermidine + 2 ATP -> N1,N8-bis(glutathionyl)spermidine + 2 ADP + 2 phosphate (overall reaction, the enzyme catalyzes the formation of N1,N8-bis(glutathionyl)spermidine in two reaction steps, exhibiting activity of EC 6.3.1.8, glutathionylspermidine synthase, and 6.3.1.9, trypanothione synthase); Trypanosoma brucei, Trypanosoma brucei 449 [Leroux 2013]
- 2 glutathione + spermidine + 2 ATP -> N1,N8-bis(glutathionyl)spermidine + 2 ADP + 2 phosphate (overall reaction, the enzyme catalyzes the formation of N1,N8-bis(glutathionyl)spermidine in two reaction steps, exhibiting activity of EC 6.3.1.8, glutathionylspermidine synthase, and 6.3.1.9, trypanothione synthase, overview); Leishmania major [Koch 2013]
- 2 glutathione + spermidine + 2 ATP -> N1,N8-bis(glutathionyl)spermidine + 2 ADP + 2 phosphate (trypanothione synthase overall reaction); Leishmania major [Oza 2005]
- 2 glutathione + spermidine + 2 ATP -> N1,N8-bis(glutathionyl)spermidine + 2 ADP + 2 phosphate (trypanothione synthase overall reaction, trypanothione metabolism overview); Trypanosoma brucei [Comini 2004]
- gamma-L-Glu-L-Cys-Gly + N1-(gamma-Glu-L-Cys-Gly)-spermidine + ATP -> N1,N8-bis-(gamma-L-glutamyl-L-cysteinyl-glycyl)-spermidine + ADP + phosphate (synthesis of trypanothione, which is involved in maintaining intracellular thiol redox and in defense against oxidants); Crithidia fasciculata [Tetaud 1998]
- gamma-L-Glu-L-Cys-Gly + N1-(gamma-Glu-L-Cys-Gly)-spermidine + ATP -> N1,N8-bis-(gamma-L-glutamyl-L-cysteinyl-glycyl)-spermidine + ADP + phosphate (the enzyme is involved in the biosynthesis of the trypanosomatid-specific dithiol trypanothione); Crithidia fasciculata [Smith 1992]
- gamma-L-glutamyl-L-cysteinyl-glycine + N1-(gamma-L-glutamyl-L-cysteinyl-glycyl)-spermidine + ATP -> N1,N8-bis-(gamma-L-glutamyl-L-cysteinyl-glycyl)-spermidine + ADP + phosphate; Entamoeba histolytica, Crithidia luciliae [Ondarza 1999]
- gamma-L-glutamyl-L-cysteinyl-glycine + N1-(gamma-L-glutamyl-L-cysteinyl-glycyl)-spermidine + ATP -> N1,N8-bis-(gamma-L-glutamyl-L-cysteinyl-glycyl)-spermidine + ADP + phosphate (product: trivial name trypanothione); Trypanosoma cruzi [Oza 2002]
- glutathione + glutathionylspermidine + ATP -> N1,N8-bis(glutathionyl)spermidine + ADP + phosphate; Crithidia fasciculata, Trypanosoma cruzi, Trypanosoma cruzi DTU I, Leishmania infantum, Leishmania infantum MHOM / MA / 67 / ITMAP263, Trypanosoma brucei brucei, Trypanosoma cruzi CL Brener, Trypanosoma brucei brucei 427, Leishmania infantum JPCM5 /MHOM / MA / 67 / ITMAP263, Leishmania donovani, Leishmania donovani MHOM / IN / 80 / Dd8, Leishmania donovani MHOM / IN / 83 / Ag [Comini 2005, Vazquez 2017, Sousa 2014, Benitez 2016, Equbal 2014]
- glutathione + glutathionylspermidine + ATP -> N1,N8-bis(glutathionyl)spermidine + ADP + phosphate (trypanothione synthase catalyzes both the reaction of glutathionylspermidine synthase, EC 6.3.1.8, and of trypanothione synthase, EC 6.3.1.9, in Trypanosoma brucei); Trypanosoma brucei [Comini 2004]
- glutathione + glutathionylspermidine + ATP -> N1,N8-bis(glutathionyl)spermidine + ADP + phosphate (trypanothione synthase catalyzes both the reaction of glutathionyspermidine synthase, EC 6.3.1.8, and of trypanothione synthase, EC 6.3.1.9); Leishmania major [Oza 2005]
- glutathione + glutathionylspermidine + ATP -> N1,N8-bis(glutathionyl)spermidine + ADP + phosphate (trypanothione synthase catalyzes both the reaction of glutathionyspermidine synthase, EC 6.3.1.8, and of trypanothione synthase, EC 6.3.1.9, in Trypanosoma brucei); Trypanosoma brucei [Ariyanayagam 2005]
- glutathione + spermidine + 2 ATP -> N1,N8-bis(glutathionyl)spermidine + 2 ADP + 2 phosphate; Leishmania donovani, Leishmania donovani UR6 [Saudagar 2011]
- glutathione + spermidine + ATP -> glutathionylspermidine + ADP + phosphate; Trypanosoma cruzi, Trypanosoma cruzi DTU I, Leishmania infantum, Leishmania infantum MHOM / MA / 67 / ITMAP263, Trypanosoma brucei brucei, Trypanosoma cruzi CL Brener, Trypanosoma brucei brucei 427, Leishmania infantum JPCM5 /MHOM / MA / 67 / ITMAP263, Leishmania donovani, Leishmania donovani MHOM / IN / 80 / Dd8, Leishmania donovani MHOM / IN / 83 / Ag [Vazquez 2017, Sousa 2014, Benitez 2016, Equbal 2014]
- glutathione + spermidine + ATP -> glutathionylspermidine + ADP + phosphate (trypanothione synthase catalyzes both the reaction of glutathionylspermidine synthase, EC 6.3.1.8, and of trypanothione synthase, EC 6.3.1.9, in Trypanosoma brucei); Trypanosoma brucei [Comini 2004]
- glutathione + spermidine + ATP -> glutathionylspermidine + ADP + phosphate (trypanothione synthase catalyzes both the reaction of glutathionyspermidine synthase, EC 6.3.1.8, and of trypanothione synthase, EC 6.3.1.9); Leishmania major [Oza 2005]
- glutathione + spermidine + ATP -> glutathionylspermidine + ADP + phosphate (trypanothione synthase catalyzes both the reaction of glutathionyspermidine synthase, EC 6.3.1.8, and of trypanothione synthase, EC 6.3.1.9, in Trypanosoma brucei); Trypanosoma brucei [Ariyanayagam 2005]
- glutathione + spermidine + ATP -> N1-glutathionylspermidine + N8-glutathionylspermidine + ADP + phosphate (reaction of EC 6.3.1.8, step one); Trypanosoma brucei, Trypanosoma brucei 449, Leishmania major [Leroux 2013, Koch 2013]
- N1-glutathionylspermidine + glutathione + ATP -> N1,N8-bis(glutathionyl)spermidine + ADP + phosphate (step two); Trypanosoma brucei, Trypanosoma brucei 449, Leishmania major [Leroux 2013, Koch 2013]
- N8-glutathionylspermidine + glutathione + ATP -> N1,N8-bis(glutathionyl)spermidine + ADP + phosphate (step two); Trypanosoma brucei, Trypanosoma brucei 449 [Leroux 2013]
- N8-glutathionylspermidine + glutathione + ATP -> N1,N8-bis(glutathionyl)spermidine + ADP + phosphate (step two, N8-glutathionylspermidine is the favoured substrate); Leishmania major [Koch 2013]

Substrates and products:
- structure modelling of substrate binding to the active site, overview; Leishmania major [Fyfe 2008]
- the trypanothione synthase also catalyzes the reaction of glutathionylspermidine synthase, EC 6.3.1.8, and exhibits amidase and marginal ATPase activities; Crithidia fasciculata [Comini 2005]
- 2 glutathione + spermidine + 2 ATP -> N1,N8-bis(glutathionyl)spermidine + 2 ADP + 2 phosphate (trypanothione synthase overall reaction); Trypanosoma brucei, Crithidia fasciculata [Ariyanayagam 2005, Comini 2004, Comini 2005]
- gamma-L-Glu-L-alpha-aminobutyrylglycine + N1-(gamma-Glu-L-Cys-Gly)-spermidine + ATP -> ? (gamma-L-Glu-L-alpha-aminobutyrylglycine i.e. ophthalmic acid); Crithidia fasciculata [Smith 1992]
- gamma-L-Glu-L-Cys-Gly + N1-(gamma-Glu-L-Cys-Gly)-spermidine + ATP + H2O -> N1,N8-bis-(gamma-L-Glu-L-Cys-Gly)-spermidine + ADP + phosphate + NH3; Crithidia fasciculata [Nadeau 1995, Smith 1992]
- gamma-L-Glu-L-Cys-Gly + N1-(gamma-Glu-L-Cys-Gly)-spermidine + ATP + H2O -> N1,N8-bis-(gamma-L-Glu-L-Cys-Gly)-spermidine + ADP + phosphate + NH3 (product: N1-glutathionylspermidine and N8-glutathionylspermidine are intermediates); Crithidia fasciculata [Henderson 1990]
- gamma-L-glutamyl-L-cysteinyl-glycine + N1-(gamma-L-glutamyl-L-cysteinyl-glycyl)-spermidine + ATP -> N1,N8-bis-(gamma-L-glutamyl-L-cysteinyl-glycyl)-spermidine + ADP + phosphate (multifunctional enzyme having also glutathionylspermidine synthetase, glutathionylaminopropylcadaverine synthetase, homotrypanothione synthetase and a weak amidase activity; product: trivial name trypanothione); Trypanosoma cruzi [Oza 2002]
- glutathione + glutathionylspermidine + ATP -> N1,N8-bis(glutathionyl)spermidine + ADP + phosphate (dynamic interactions of remote domains in substrate binding and catalysis); Crithidia fasciculata [Comini 2005]
- glutathione + glutathionylspermidine + ATP -> N1,N8-bis(glutathionyl)spermidine + ADP + phosphate (trypanothione synthase catalyzes both the reaction of glutathionylspermidine synthase, EC 6.3.1.8, and of trypanothione synthase, EC 6.3.1.9); Leishmania major [Oza 2005]
- glutathione + glutathionylspermidine + ATP -> N1,N8-bis(glutathionyl)spermidine + ADP + phosphate (trypanothione synthase catalyzes both the reaction of glutathionyspermidine synthase, EC 6.3.1.8, and of trypanothione synthase, EC 6.3.1.9, in Trypanosoma brucei); Trypanosoma brucei [Comini 2004]
- glutathione + N8-acetylspermidine + ATP -> N1-glutathionyl-N8-acetylspermidine + ADP + phosphate; Crithidia fasciculata [Comini 2005]
- glutathione + spermidine + ATP -> glutathionylspermidine + ADP + phosphate; Leishmania major [Oza 2006]
- glutathione + spermidine + ATP -> glutathionylspermidine + ADP + phosphate (ATP in form of MgATP2-); Crithidia fasciculata, Leishmania major [Henderson 1990, Comini 2005, Oza 2005]
- glutathione + spermidine + ATP -> glutathionylspermidine + ADP + phosphate (trypanothione synthase catalyzes both the reaction of glutathionylspermidine synthase, EC 6.3.1.8, and of trypanothione synthase, EC 6.3.1.9); Leishmania major [Oza 2005]
- N8-glutathionylspermidine + glutathione + ATP -> N1,N8-bis(glutathionyl)spermidine + ADP + phosphate; Crithidia fasciculata [Henderson 1990]

Cofactors:
- ATP; Trypanosoma brucei, Leishmania donovani, Leishmania major, Trypanosoma cruzi, Leishmania infantum, Trypanosoma brucei brucei [Ariyanayagam 2005, Comini 2004, Saudagar 2011, Leroux 2013, Koch 2013, Vazquez 2017, Sousa 2014, Benitez 2016, Equbal 2014]
- ATP (as MgATP2-); Crithidia fasciculata [Comini 2005]
- ATP (as MgATP2-, the enzyme is specific for ATP and shows only negligible activity with other NTPs); Leishmania major [Oza 2005]

Metals and ions:
- (NH4)2SO4 (optimal up to 50 mM); Leishmania major [Oza 2005]
- KCl (optimal up to 50 mM); Leishmania major [Oza 2005]
- Mg2+; Trypanosoma brucei [Comini 2004]
- Mg2+ (MgATP2- required); Crithidia fasciculata [Henderson 1990]
- Mg2+ (as MgATP2-); Crithidia fasciculata, Leishmania major [Comini 2005, Oza 2005]
- Mg2+ (binding sites for N8-glutathionylspermidine , two Mg2+ ions, structure modeling, overview. For the second step of trypanothione synthesis glutathionylspermidine is bound in a way that preferentially allows N1-glutathionylation of N8-glutathionylspermidine, classifying N8-glutathionylspermidine as the favoured substrate); Leishmania major [Koch 2013]
- Mg2+ (required); Leishmania donovani, Trypanosoma brucei, Trypanosoma cruzi, Leishmania infantum, Trypanosoma brucei brucei [Saudagar 2011, Leroux 2013, Vazquez 2017, Sousa 2014, Benitez 2016, Equbal 2014]
- Mg2+ (required for activity); Entamoeba histolytica, Crithidia luciliae, Trypanosoma cruzi [Ondarza 1999, Oza 2002]

Activators (+):
- no effect by 1H-purine-2,6(3H,7H)-dione derivatives (Z)-8-(2-(2,4-dihydroxybenzylidene)hydrazinyl)-7-(2-hydroxy-3-phenoxy propyl)-1,3-dimethyl-1H-purine-2,6(3H,7H)-dione and 6-fluoro-3-oxo-4,5-didehydro-2,1,3lambda5-benzoxadiazole; Trypanosoma brucei brucei [Benitez 2016]
- 1,4,7-trioxo-1lambda5,4lambda5,7lambda5-benzo[1,2-c:3,4-c':5,6-c'']tris[1,2,5]oxadiazole (activates, 118.8% activity); Trypanosoma brucei brucei [Benitez 2016]
- 1-(1,3-benzothiazol-2-yl)-4-(2,3-dihydro-1,4-benzodioxine-6-carbonyl)-3-hydroxy-5-(4-methoxyphenyl)-1,5-dihydro-2H-pyrrol-2-one (activates, 107.1% activity); Trypanosoma cruzi [Benitez 2016]
- 1-(1,3-benzothiazol-2-yl)-4-(2,3-dihydro-1,4-benzodioxine-6-carbonyl)-3-hydroxy-5-(4-methoxyphenyl)-1,5-dihydro-2H-pyrrol-2-one (activates, 166.3% activity); Trypanosoma brucei brucei [Benitez 2016]
- 1-(1,3-benzothiazol-2-yl)-4-(2,3-dihydro-1,4-benzodioxine-6-carbonyl)-5-(4-fluorophenyl)-3-hydroxy-1,5-dihydro-2H-pyrrol-2-one (activates, 126.7% activity); Trypanosoma brucei brucei [Benitez 2016]
- 1-(6-chloro-1,3-benzothiazol-2-yl)-4-(2,3-dihydro-1,4-benzodioxine-6-carbonyl)-3-hydroxy-5-(4-hydroxy-3-methoxyphenyl)-1,5-dihydro-2H-pyrrol-2-one (activates, 119.1% activity); Trypanosoma brucei brucei [Benitez 2016]
- 1-(6-chloro-1,3-benzothiazol-2-yl)-4-(2,3-dihydro-1,4-benzodioxine-6-carbonyl)-3-hydroxy-5-(4-methoxyphenyl)-1,5-dihydro-2H-pyrrol-2-one (activates, 119.0% activity); Trypanosoma brucei brucei [Benitez 2016]
- 1-(6-chloro-1,3-benzothiazol-2-yl)-4-(3,4-dimethoxybenzoyl)-5-(4-fluorophenyl)-3-hydroxy-1,5-dihydro-2H-pyrrol-2-one (activates, 123.2% activity); Trypanosoma brucei brucei [Benitez 2016]
- 4-(2,3-dihydro-1,4-benzodioxine-6-carbonyl)-3-hydroxy-1-(6-methoxy-1,3-benzothiazol-2-yl)-5-(4-methoxyphenyl)-1,5-dihydro-2H-pyrrol-2-one (activates, 116.4% activity); Trypanosoma brucei brucei [Benitez 2016]
- 4-(2,3-dihydro-1,4-benzodioxine-6-carbonyl)-3-hydroxy-5-(4-methoxyphenyl)-1-(6-methyl-1,3-benzothiazol-2-yl)-1,5-dihydro-2H-pyrrol-2-one (activates, 109.7% activity); Trypanosoma cruzi [Benitez 2016]
- 4-(2,3-dihydro-1,4-benzodioxine-6-carbonyl)-3-hydroxy-5-(4-methoxyphenyl)-1-(6-methyl-1,3-benzothiazol-2-yl)-1,5-dihydro-2H-pyrrol-2-one (activates, 128.2% activity); Trypanosoma brucei brucei [Benitez 2016]
- 6-fluoro-3-oxo-4,5-didehydro-2,1,3lambda5-benzoxadiazole (activates, 118.8% activity); Trypanosoma cruzi [Benitez 2016]
- 8-[(2E)-2-[(2,4-dihydroxyphenyl)methylidene]hydrazinyl]-7-(2-hydroxy-3-phenoxypropyl)-1,3-dimethyl-3,7-dihydro-1H-purine-2,6-dione (activates, 161.6% activity); Trypanosoma cruzi [Benitez 2016]
- [3-[4-([6-(3,4-dimethoxyphenyl)-7-[(ethylcarbamothioyl)amino]pyrido[2,3-d]pyrimidin-2-yl]amino)phenyl]propyl]molybdenum(1+) (activates, 168.6% activity); Trypanosoma cruzi [Benitez 2016]
- J20 (slightly stimulating); Leishmania infantum [Benitez 2016]

Inhibitors (-):
- limited proteolysis with trypsin or factor Xa result in cleavage of wild-type and mutant enzymes at R553 followed by loss of activity, cleavage of wild-type and mutant R553Q can be delayed by presence of substrates; Crithidia fasciculata [Comini 2005]
- screening of different scaffold-derived compounds for inhibitory activity on enzyme TryS, overview; Trypanosoma cruzi [Benitez 2016]
- screening of different scaffold-derived compounds for inhibitory activity on enzyme TryS, overview. No effect by 8-[(2E)-2-[(2,4-dihydroxyphenyl)methylidene]hydrazinyl]-7-(2-hydroxy-3-phenoxypropyl)-1,3-dimethyl-3,7-dihydro-1H-purine-2,6-dione and J31; Trypanosoma brucei brucei [Benitez 2016]
- screening of different scaffold-derived compounds for inhibitory activity on enzyme TryS, overview. No inhibition by [3-[4-([6-(3,4-dimethoxyphenyl)-7-[(ethylcarbamothioyl)amino]pyrido[2,3-d]pyrimidin-2-yl]amino)phenyl]propyl]molybdenum(1+) and 1,4,7-trioxo-1lambda5,4lambda5,7lambda5-benzo[1,2-c:3,4-c':5,6-c'']tris[1,2,5]oxadiazole; Leishmania infantum [Benitez 2016]
- synthesis and inhibitory potencies of indazole analogue inhibitors, overview; Trypanosoma brucei [Spinks 2012]
- the enzyme mediates resistance to H2O2 and organic hyperoxids, and to trypanocidic drugs; Trypanosoma brucei [Comini 2004]
- (Z)-8-(2-(2,4-dihydroxybenzylidene)hydrazinyl)-7-(2-hydroxy-3-phenoxy propyl)-1,3-dimethyl-1H-purine-2,6(3H,7H)-dione (88.5% activity remaining); Leishmania infantum [Benitez 2016]
- 1,3,5-trimethyl-N-[(5-methyl-2-phenyl-2H-1,2,3-triazol-4-yl)methyl]-1H-pyrazole-4-sulfonamide; Trypanosoma brucei [Spinks 2012]
- 1,4,7-trioxo-1lambda5,4lambda5,7lambda5-benzo[1,2-c:3,4-c':5,6-c'']tris[1,2,5]oxadiazole (64.4% activity remaining); Trypanosoma cruzi [Benitez 2016]
- 1-(1,3-benzothiazol-2-yl)-4-(2,3-dihydro-1,4-benzodioxine-6-carbonyl)-3-hydroxy-5-(4-methoxyphenyl)-1,5-dihydro-2H-pyrrol-2-one (83.5% activity remaining); Leishmania infantum [Benitez 2016]
- 1-(1,3-benzothiazol-2-yl)-4-(2,3-dihydro-1,4-benzodioxine-6-carbonyl)-5-(4-fluorophenyl)-3-hydroxy-1,5-dihydro-2H-pyrrol-2-one (83.5% activity remaining); Leishmania infantum [Benitez 2016]
- 1-(1,3-benzothiazol-2-yl)-4-(2,3-dihydro-1,4-benzodioxine-6-carbonyl)-5-(4-fluorophenyl)-3-hydroxy-1,5-dihydro-2H-pyrrol-2-one (90.8% activity remaining); Trypanosoma cruzi [Benitez 2016]
- 1-(3-(1-isobutyl-1H-pyrazol-4-yl)-1H-indazol-1-yl)-3,3-dimethylbutan-2-one; Trypanosoma brucei [Spinks 2012]
- 1-(3-(1H-indol-4-yl)-1H-indazol-1-yl)-3,3-dimethylbutan-2-one; Trypanosoma brucei [Spinks 2012]
- 1-(3-(3-chlorophenyl)-1H-indazol-1-yl)-3,3-dimethylbutan-2-one; Trypanosoma brucei [Spinks 2012]
- 1-(3-(3-fluorophenyl)-1H-indazol-1-yl)-3,3-dimethylbutan-2-one; Trypanosoma brucei [Spinks 2012]
- 1-(3-(3-pyridyl)-1H-indazol-1-yl)-3,3-dimethylbutan-2-one; Trypanosoma brucei [Spinks 2012]
- 1-(3-(4-chlorophenyl)-1H-indazol-1-yl)-3,3-dimethylbutan-2-one; Trypanosoma brucei [Spinks 2012]
- 1-(3-(furan-2-yl)-1H-indazol-1-yl)-3,3-dimethylbutan-2-one; Trypanosoma brucei [Spinks 2012]
- 1-(3-phenyl-1H-indazol-1-yl)-3,3-dimethylbutan-2-one; Trypanosoma brucei [Spinks 2012]
- 1-(5-(3,5-dichlorophenyl)-2H-tetrazol-2-yl)-3,3-dimethylbutan-2-one; Trypanosoma brucei [Spinks 2012]
- 1-(5-(3,5-dichlorophenyl)-2H-tetrazol-2-yl)butan-2-one; Trypanosoma brucei [Spinks 2012]
- 1-(5-(3,5-dichlorophenyl)-2H-tetrazol-2-yl)propan-2-one; Trypanosoma brucei [Spinks 2012]
- 1-(5-(3,5-difluorophenyl)-2H-tetrazol-2-yl)-3,3-dimethylbutan-2-one; Trypanosoma brucei [Spinks 2012]
- 1-(5-(3-fluorophenyl)-2H-tetrazol-2-yl)-3,3-dimethylbutan-2-one; Trypanosoma brucei [Spinks 2012]
- 1-(6-chloro-1,3-benzothiazol-2-yl)-4-(2,3-dihydro-1,4-benzodioxine-6-carbonyl)-3-hydroxy-5-(4-hydroxy-3-methoxyphenyl)-1,5-dihydro-2H-pyrrol-2-one (85.3% activity remaining); Leishmania infantum [Benitez 2016]
- 1-(6-chloro-1,3-benzothiazol-2-yl)-4-(2,3-dihydro-1,4-benzodioxine-6-carbonyl)-3-hydroxy-5-(4-hydroxy-3-methoxyphenyl)-1,5-dihydro-2H-pyrrol-2-one (97.4% activity remaining); Trypanosoma cruzi [Benitez 2016]
- 1-(6-chloro-1,3-benzothiazol-2-yl)-4-(2,3-dihydro-1,4-benzodioxine-6-carbonyl)-3-hydroxy-5-(4-methoxyphenyl)-1,5-dihydro-2H-pyrrol-2-one (82.1% activity remaining); Leishmania infantum [Benitez 2016]
- 1-(6-chloro-1,3-benzothiazol-2-yl)-4-(2,3-dihydro-1,4-benzodioxine-6-carbonyl)-3-hydroxy-5-(4-methoxyphenyl)-1,5-dihydro-2H-pyrrol-2-one (98.7% activity remaining); Trypanosoma cruzi [Benitez 2016]
- 1-(6-chloro-1,3-benzothiazol-2-yl)-4-(3,4-dimethoxybenzoyl)-5-(4-fluorophenyl)-3-hydroxy-1,5-dihydro-2H-pyrrol-2-one (66.0% activity remaining); Leishmania infantum [Benitez 2016]
- 1-(6-chloro-1,3-benzothiazol-2-yl)-4-(3,4-dimethoxybenzoyl)-5-(4-fluorophenyl)-3-hydroxy-1,5-dihydro-2H-pyrrol-2-one (99.6% activity remaining); Trypanosoma cruzi [Benitez 2016]
- 1-(tert-butylsulfonylmethyl)-3-(3-fluorophenyl)-1H-indazole; Trypanosoma brucei [Spinks 2012]
- 1-[3-(3-fluorophenyl)-1H-indazol-1-yl]-3,3-dimethylbutan-2-one (i.e. DDD85811, inhibits growth of bloodstream Trypanosoma brucei in vitro); Trypanosoma brucei [Torrie 2009]
- 1-[5-(3-chloro-4-methylphenyl)-2H-tetrazol-2-yl]-3,3-dimethylbutan-2-one; Trypanosoma brucei [Spinks 2012]
- 2,4-dimethyl-N-[(5-methyl-2-phenyl-2H-1,2,3-triazol-4-yl)methyl]-1,3-thiazole-5-sulfonamide; Trypanosoma brucei [Spinks 2012]
- 2,4-dimethyl-N-[(5-methyl-2-phenyl-2H-1,2,3-triazol-4-yl)methyl]thiophene-3-sulfonamide; Trypanosoma brucei [Spinks 2012]
- 2,6-dichloro-N-[(2-phenyl-1,3-thiazol-4-yl)methyl]benzenesulfonamide; Trypanosoma brucei [Spinks 2012]
- 2,6-dichloro-N-[(3-phenyl-1,2,4-oxadiazol-5-yl)methyl]benzenesulfonamide; Trypanosoma brucei [Spinks 2012]
- 2,6-difluoro-N-[(2-phenyl-1,3-thiazol-4-yl)methyl]benzenesulfonamide; Trypanosoma brucei [Spinks 2012]
- 2,6-dimethoxy-N-[(5-methyl-2-phenyl-2H-1,2,3-triazol-4-yl)methyl]benzenesulfonamide; Trypanosoma brucei [Spinks 2012]
- 2-((tert-butylsulfonyl)methyl)-4-(2-fluorophenyl)thiazole; Trypanosoma brucei [Spinks 2012]
- 2-((tert-butylsulfonyl)methyl)-4-(2-methylphenyl)thiazole; Trypanosoma brucei [Spinks 2012]
- 2-((tert-butylsulfonyl)methyl)-4-(3-chlorophenyl)thiazole; Trypanosoma brucei [Spinks 2012]
- 2-((tert-butylsulfonyl)methyl)-4-(3-methoxyphenyl)thiazole; Trypanosoma brucei [Spinks 2012]
- 2-((tert-butylsulfonyl)methyl)-4-(phenyl)thiazole; Trypanosoma brucei [Spinks 2012]
- 2-(3-(3-fluorophenyl)-1H-indazol-1-yl)-1-(piperidin-1-yl)ethanone; Trypanosoma brucei [Spinks 2012]
- 2-(3-(3-fluorophenyl)-1H-indazol-1-yl)-N,N-dimethylacetamide; Trypanosoma brucei [Spinks 2012]
- 2-(3-(3-fluorophenyl)-1H-indazol-1-yl)-N-(2-(4-methylpiperazin-1-yl)ethyl)acetamide; Trypanosoma brucei [Spinks 2012]
- 2-(3-(3-fluorophenyl)-1H-indazol-1-yl)-N-(3-(4-methylpiperazin-1-yl)propyl)acetamide; Trypanosoma brucei [Spinks 2012]
- 2-(5-(3,5-dichlorophenyl)-2H-tetrazol-2-yl)-N,N-dimethylacetamide; Trypanosoma brucei [Spinks 2012]
- 2-(5-(3,5-difluorophenyl)-2H-tetrazol-2-yl)-1-phenylethanone; Trypanosoma brucei [Spinks 2012]
- 2-(9-bromo-3-chloro-6-oxo-7,12-dihydroindolo[3,2-d][1]benzazepin-5(6H)-yl)-N-[2-(methylamino)ethyl]acetamide; Leishmania infantum [Benitez 2016]
- 2-(9-bromo-3-chloro-6-oxo-7,12-dihydroindolo[3,2-d][1]benzazepin-5(6H)-yl)-N-[2-(methylamino)ethyl]acetamide (55.5% activity remaining); Trypanosoma cruzi [Benitez 2016]
- 2-(9-bromo-3-chloro-6-oxo-7,12-dihydroindolo[3,2-d][1]benzazepin-5(6H)-yl)-N-[2-(methylamino)ethyl]acetamide (59.0% activity remaining); Trypanosoma brucei brucei [Benitez 2016]
- 2-(tert-butylsulfonylmethyl)-4-(3-trifluoromethylphenyl)thiazole; Trypanosoma brucei [Spinks 2012]
- 2-[3-(3-fluorophenyl)-1H-indazol-1-yl]-1-(piperidin-1-yl)ethanone (i.e. DDD86243, inhibits growth of bloodstream Trypanosoma brucei in vitro. Exposure to DDD86243 at 2 x EC50 for 72 h decreases intracellular trypanothione levels to less than 10% of wild type, with a corresponding 5fold increase in the precursor metabolite, glutathione); Trypanosoma brucei [Torrie 2009]
- 2-methyl-N-((5-methyl-2-phenyl-2H-1,2,3-triazol-4-yl)methyl)propane-2-sulfonamide; Trypanosoma brucei [Spinks 2012]
- 3,3-dimethyl-1-(3-(1-methyl-1H-indol-4-yl)-1H-indazol-1-yl)butan-2-one; Trypanosoma brucei [Spinks 2012]
- 3,3-dimethyl-1-(3-(naphthalen-2-yl)-1H-indazol-1-yl)butan-2-one; Trypanosoma brucei [Spinks 2012]
- 3,3-dimethyl-1-(3-(pyridin-4-yl)-1H-indazol-1-yl)butan-2-one; Trypanosoma brucei [Spinks 2012]
- 3,3-dimethyl-1-(3-(thiophen-3-yl)-1H-indazol-1-yl)butan-2-one; Trypanosoma brucei [Spinks 2012]
- 3,3-dimethyl-1-(5-phenyl-2H-tetrazol-2-yl)butan-2-one; Trypanosoma brucei [Spinks 2012]
- 3,3-dimethyl-1-[5-[3-(trifluoromethyl)phenyl]-2H-tetrazol-2-yl]butan-2-one; Trypanosoma brucei [Spinks 2012]
- 3,3-dimethyl-1-[5-[4-(trifluoromethyl)phenyl]-2H-tetrazol-2-yl]butan-2-one; Trypanosoma brucei [Spinks 2012]
- 3,5-dichloro-N-[(2-phenyl-1,3-thiazol-4-yl)methyl]benzenesulfonamide; Trypanosoma brucei [Spinks 2012]
- 3-((3-(3-fluorophenyl)-1H-indazol-1-yl)methyl)-5-methylisoxazole; Trypanosoma brucei [Spinks 2012]
- 3-((3-(3-fluorophenyl)-1H-indazol-1-yl)methyl)-5-phenylisoxazole; Trypanosoma brucei [Spinks 2012]
- 3-(3-fluorophenyl)-1-(pyridin-2-ylmethyl)-1H-indazole; Trypanosoma brucei [Spinks 2012]
- 3-(3-fluorophenyl)-1-(pyridin-3-ylmethyl)-1H-indazole; Trypanosoma brucei [Spinks 2012]
- 3-(tert-butylsulfonylmethyl)-1-(3-fluorophenyl)-1H-indazole; Trypanosoma brucei [Spinks 2012]
- 3-(tert-butylsulfonylmethyl)-1-phenyl-1H-indazole; Trypanosoma brucei [Spinks 2012]
- 4-((3-(3-fluorophenyl)-1H-indazol-1-yl)methyl)-2,5-dimethyloxazole; Trypanosoma brucei [Spinks 2012]
- 4-(2,3-dihydro-1,4-benzodioxine-6-carbonyl)-3-hydroxy-1-(6-methoxy-1,3-benzothiazol-2-yl)-5-(4-methoxyphenyl)-1,5-dihydro-2H-pyrrol-2-one (77.9% activity remaining); Leishmania infantum [Benitez 2016]
- 4-(2,3-dihydro-1,4-benzodioxine-6-carbonyl)-3-hydroxy-1-(6-methoxy-1,3-benzothiazol-2-yl)-5-(4-methoxyphenyl)-1,5-dihydro-2H-pyrrol-2-one (97.6% activity remaining); Trypanosoma cruzi [Benitez 2016]
- 4-(2,3-dihydro-1,4-benzodioxine-6-carbonyl)-3-hydroxy-5-(4-methoxyphenyl)-1-(6-methyl-1,3-benzothiazol-2-yl)-1,5-dihydro-2H-pyrrol-2-one (83.9% activity remaining); Leishmania infantum [Benitez 2016]
- 4-(2-hydroxyethyl)-1-piperazinepropanesulfonic acid (above 100 mM); Trypanosoma cruzi [Oza 2002]
- 4-acetyl-N-[(2-phenyl-1,3-thiazol-4-yl)methyl]benzenesulfonamide; Trypanosoma brucei [Spinks 2012]
- 4-methoxy-N-[(3-phenyl-1,2,4-oxadiazol-5-yl)methyl]benzenesulfonamide; Trypanosoma brucei [Spinks 2012]
- 4-methoxy-N-[[3-(2-methylphenyl)-1,2,4-oxadiazol-5-yl]methyl]benzenesulfonamide; Trypanosoma brucei [Spinks 2012]
- 4-methyl-N-[(2-phenyl-1,3-thiazol-4-yl)methyl]benzenesulfonamide; Trypanosoma brucei [Spinks 2012]
- 5-oxo-1H,3H-5lambda5-benzo[1,2-c:4,5-c']bis[1,2,5]oxadiazole; Leishmania infantum [Benitez 2016]
- 5-oxo-1H,3H-5lambda5-benzo[1,2-c:4,5-c']bis[1,2,5]oxadiazole (63.5% activity remaining); Trypanosoma cruzi [Benitez 2016]
- 5-oxo-1H,3H-5lambda5-benzo[1,2-c:4,5-c']bis[1,2,5]oxadiazole (7.3% activity remaining); Trypanosoma brucei brucei [Benitez 2016]
- 6-fluoro-3-oxo-4,5-didehydro-2,1,3lambda5-benzoxadiazole (84.1% activity remaining); Leishmania infantum [Benitez 2016]
- [3-[4-([6-(3,4-dimethoxyphenyl)-7-[(ethylcarbamothioyl)amino]pyrido[2,3-d]pyrimidin-2-yl]amino)phenyl]propyl]molybdenum(1+) (81.3% activity remaining); Trypanosoma brucei brucei [Benitez 2016]
- ammonium sulfate (almost complete inhibition at 500 mM); Trypanosoma cruzi [Oza 2002]
- betulin (competitive inhibition); Leishmania donovani [Saudagar 2011]
- buthionine sulfoximine; Trypanosoma brucei [Comini 2004]
- conessine (competitive allosteric inhibition); Leishmania donovani [Saudagar 2011]
- DL-(S,R)-buthionine sulfoximine (DL-(S,R)-BSO, a multitarget inhibitor of trypanothione synthesis, in vivo effects on nonthiol-supplied epimastigote cells, on Cys-supplied epimastigote cells, and on GSH-supplied epimastigote cells, overview. Inhibition of gamma-glutamylcysteine synthetase and trypanothione synthetase. Wild-type Trypanosoma brucei cells are not restored by supplementing with 0.08 mM GSH. The the L-(S,R)-BSO stereoisomer is more potent that the the D-(S,R)-BSO. Inhibitor docking analysis, binding structure); Trypanosoma cruzi [Vazquez 2017]
- glutathione (substrate inhibition); Leishmania major, Leishmania donovani, Trypanosoma brucei [Oza 2005, Saudagar 2011, Leroux 2013]
- GSH (substrate inhibition); Trypanosoma brucei brucei [Benitez 2016]
- KCl (approx. 50% inhibition at 500 mM); Trypanosoma cruzi [Oza 2002]
- megazol; Trypanosoma brucei [Comini 2004]
- Melarsen oxide; Trypanosoma brucei [Comini 2004]
- methyl (3-phenyl-1H-indazol-1-yl)acetate; Trypanosoma brucei [Spinks 2012]
- N,N'-[6-(2,5-dichlorophenyl)pyrido[2,3-d]pyrimidine-2,7-diyl]bis(N'-tert-butylurea); Leishmania infantum [Benitez 2016]
- N,N'-[6-(2,5-dichlorophenyl)pyrido[2,3-d]pyrimidine-2,7-diyl]bis(N'-tert-butylurea) (24.3% activity remaining); Trypanosoma brucei brucei [Benitez 2016]
- N,N'-[6-(2,5-dichlorophenyl)pyrido[2,3-d]pyrimidine-2,7-diyl]bis(N'-tert-butylurea) (61.3% activity remaining); Trypanosoma cruzi [Benitez 2016]
- N,N'-[6-(2H-1,3-benzodioxol-5-yl)pyrido[2,3-d]pyrimidine-2,7-diyl]bis(N'-tert-butylurea); Leishmania infantum [Benitez 2016]
- N,N'-[6-(2H-1,3-benzodioxol-5-yl)pyrido[2,3-d]pyrimidine-2,7-diyl]bis(N'-tert-butylurea) (25.3% activity remaining); Trypanosoma brucei brucei [Benitez 2016]
- N,N'-[6-(2H-1,3-benzodioxol-5-yl)pyrido[2,3-d]pyrimidine-2,7-diyl]bis(N'-tert-butylurea) (52.2% activity remaining); Trypanosoma cruzi [Benitez 2016]
- N,N-dibenzyl-2-[3-(trifluoromethyl)-4,5,6,7-tetrahydro-1H-indazol-1-yl]acetamide; Trypanosoma brucei [Spinks 2012]
- N,N-diethyl-2-(3-(3-fluorophenyl)-1H-indazol-1-yl)acetamide; Trypanosoma brucei [Spinks 2012]

References:
[Nadeau 1995] Nadeau, K.C. Biochemical studies on protein folding chaperones (HSP90 and cyclophilin) and on trypanosomal enzymes (trypanothione and glutathionylspermidine synthetases) (heat shock protein) (1995), Diss. Abstr. Int. B, 56, 3744.
[Smith 1992] Smith, K.; Nadeau, K.; Bradley, M.; Walsh, C.; Fairlamb, A.H. Purification of glutathionylspermidine and trypanothione synthetase from Crithidia fasciculata (1992), Protein Sci., 1, 874-883.
[Tetaud 1998] Tetaud, E.; Manai, F.; Barrett, M.P.; Nadeau, K.; Walsh, C.T.; Fairlamb, A.H. Cloning and characterization of the two enzymes responsible for trypanothione biosynthesis in Crithidia fasciculata (1998), J. Biol. Chem., 273, 19383-19390.
[Henderson 1990] Henderson, G.B.; Yamaguchi, M.; Novoa, L.; Fairlamb, A.H.; Cerami, A. Biosynthesis of the trypanosomatid metabolite trypanothione: purification and characterization of trypanothione synthetase from Crithidia fasciculata (1990), Biochemistry, 29, 3924-3929.
[Ondarza 1999] Ondarza, R.N.; Hernandez, E.; Iturbe, A.; Hurtado, G.; Tamayo, E.M. Detection by HPLC of a trypanothione synthetase activity in vitro from Entamoeba histolytica (1999), Biotechnol. Appl. Biochem., 30, 41-45.
[Oza 2002] Oza, S.L.; Tetaud, E.; Ariyanayagam, M.R.; Warnon, S.S.; Fairlamb, A.H. A Single Enzyme Catalyses Formation of Trypanothione from Glutathione and Spermidine in Trypanosoma cruzi (2002), J. Biol. Chem., 277, 35853-35861.
[Ariyanayagam 2005] Ariyanayagam, M.R.; Oza, S.L.; Guther, M.L.S.; Fairlamb, A.H. Phenotypic analysis of trypanothione synthetase knockdown in the African trypanosome (2005), Biochem. J., 391, 425-432.
[Comini 2004] Comini, M.A.; Guerrero, S.A.; Haile, S.; Menge, U.; Lunsdorf, H.; Flohe, L. Valdiation of Trypanosoma brucei trypanothione synthetase as drug target (2004), Free Radic. Biol. Med., 36, 1289-1302.
[Comini 2005] Comini, M.; Menge, U.; Wissing, J.; Flohe, L. Trypanothione synthesis in Crithidia revisited (2005), J. Biol. Chem., 280, 6850-6860.
[Oza 2005] Oza, S.L.; Shaw, M.P.; Wyllie, S.; Fairlamb, A.H. Trypanothione biosynthesis in Leishmania major (2005), Mol. Biochem. Parasitol., 139, 107-116.
[Oza 2006] Oza, S.L.; Wyllie, S.; Fairlamb, A.H. Mapping the functional synthetase domain of trypanothione synthetase from Leishmania major (2006), Mol. Biochem. Parasitol., 149, 117-120.
[Fyfe 2008] Fyfe, P.K.; Oza, S.L.; Fairlamb, A.H.; Hunter, W.N. Leishmania trypanothione synthetase-amidase structure reveals a basis for regulation of conflicting synthetic and hydrolytic activities (2008), J. Biol. Chem., 283, 17672-17680.
[Comini 2009] Comini, M.A.; Dirdjaja, N.; Kaschel, M.; Krauth-Siegel, R.L. Preparative enzymatic synthesis of trypanothione and trypanothione analogues (2009), Int. J. Parasitol., 39, 1059-1062.
[Torrie 2009] Torrie, L.S.; Wyllie, S.; Spinks, D.; Oza, S.L.; Thompson, S.; Harrison, J.R.; Gilbert, I.H.; Wyatt, P.G.; Fairlamb, A.H.; Frearson, J.A. Chemical validation of trypanothione synthetase: a potential drug target for human trypanosomiasis (2009), J. Biol. Chem., 284, 36137-36145.
[Wyllie 2009] Wyllie, S.; Oza, S.L.; Patterson, S.; Spinks, D.; Thompson, S.; Fairlamb, A.H. Dissecting the essentiality of the bifunctional trypanothione synthetase-amidase in Trypanosoma brucei using chemical and genetic methods (2009), Mol. Microbiol., 74, 529-540.
[Fitzgerald 2010] Fitzgerald, M.P.; Madsen, J.M.; Coleman, M.C.; Teoh, M.L.; Westphal, S.G.; Spitz, D.R.; Radi, R.; Domann, F.E. Transgenic biosynthesis of trypanothione protects Escherichia coli from radiation-induced toxicity (2010), Radiat. Res., 174, 290-296.
[Saudagar 2011] Saudagar, P.; Dubey, V.K. Cloning, expression, characterization and inhibition studies on trypanothione synthetase, a drug target enzyme, from Leishmania donovani (2011), Biol. Chem., 392, 1113-1122.
[Spinks 2012] Spinks, D.; Torrie, L.S.; Thompson, S.; Harrison, J.R.; Frearson, J.A.; Read, K.D.; Fairlamb, A.H.; Wyatt, P.G.; Gilbert, I.H. Design, synthesis and biological evaluation of Trypanosoma brucei trypanothione synthetase inhibitors (2012), ChemMedChem, 7, 95-106.
[Leroux 2013] Leroux, A.E.; Haanstra, J.R.; Bakker, B.M.; Krauth-Siegel, R.L. Dissecting the catalytic mechanism of Trypanosoma brucei trypanothione synthetase by kinetic analysis and computational modeling (2013), J. Biol. Chem., 288, 23751-23764.
[Koch 2013] Koch, O.; Cappel, D.; Nocker, M.; Jaeger, T.; Flohe, L.; Sotriffer, C.A.; Selzer, P.M. Molecular dynamics reveal binding mode of glutathionylspermidine by trypanothione synthetase (2013), PLoS ONE, 8, e56788.
[Vazquez 2017] Vazquez, C.; Mejia-Tlachi, M.; Gonzalez-Chavez, Z.; Silva, A.; Rodriguez-Zavala, J.S.; Moreno-Sanchez, R.; Saavedra, E. Buthionine sulfoximine is a multitarget inhibitor of trypanothione synthesis in Trypanosoma cruzi (2017), FEBS Lett., 591, 3881-3894 .
[Sousa 2014] Sousa, A.F.; Gomes-Alves, A.G.; Benitez, D.; Comini, M.A.; Flohe, L.; Jaeger, T.; Passos, J.; Stuhlmann, F.; Tomas, A.M.; Castro, H. Genetic and chemical analyses reveal that trypanothione synthetase but not glutathionylspermidine synthetase is essential for Leishmania infantum (2014), Free Radic. Biol. Med., 73, 229-238 .
[Benitez 2016] Benitez, D.; Medeiros, A.; Fiestas, L.; Panozzo-Zenere, E.A.; Maiwald, F.; Prousis, K.C.; Roussaki, M.; Calogeropoulou, T.; Detsi, A.; Jaeger, T.; Sarlauskas, J.; Peterlin Masic, L.; Kunick, C.; Labadie, G.R.; Flohe, L.; Comini, M.A. Identification of novel chemical scaffolds inhibiting trypanothione synthetase from pathogenic trypanosomatids (2016), PLoS Negl. Trop. Dis., 10, e0004617 .
[Equbal 2014] Equbal, A.; Suman, S.S.; Anwar, S.; Singh, K.P.; Zaidi, A.; Sardar, A.H.; Das, P.; Ali, V. Stage-dependent expression and up-regulation of trypanothione synthetase in amphotericin B resistant Leishmania donovani (2014), PLoS ONE, 9, e97600 .